ZBTB6 (Homo sapiens): relations recorded in Comparative Toxicogenomics Database
This database curates links between chemicals and genes. Its gene-to-gene pairs are inferred by rule, often only because both genes are linked to the same chemical, so the cited papers may not show a direct effect.

ZBTB6 has its expression controlled by NOG [PMID 27188386].
ZBTB6 is affected by CGP 52608 [PMID 28238834]; Lactic Acid [PMID 30851411]; acrylamide [PMID 28959563, 32763439]; aflatoxin M1 [PMID 30928695]; aristolochic acid A [PMID 33212167]; cadmium atom [PMID 35301059]; caffeine [PMID 35688186]; cyclosporin A [PMID 25562108]; dicrotophos [PMID 28302478]; dorsomorphin [PMID 27188386]; doxorubicin [PMID 29803840]; formaldehyde [PMID 20655997]; leflunomide [PMID 28988120]; methylmercury chloride [PMID 28001369]; ozone [PMID 35430440]; phenylmercury acetate [PMID 26272509, 27188386]; silicon dioxide [PMID 23806026]; trichostatin A [PMID 24935251]; urethane [PMID 28818685]; valproic acid [PMID 23179753, 27188386, 28001369].
ZBTB6 is in a complex with RORA.